glycerol degradation to butanol

21 reactions in ModelSEED biochemistry, ordered through shared intermediates.

1. 2-phospho-D-glycerate hydro-lyase (phosphoenolpyruvate-forming) (rxn00459): 2-Phospho-D-glycerate <=> H2O + Phosphoenolpyruvate. EC 4.2.1.11; dG'0 -0.8 +/- 0.3 kcal/mol (openTECR)
2. ATP:pyruvate 2-O-phosphotransferase (rxn00148): ATP + Pyruvate <=> ADP + Phosphoenolpyruvate + H+. EC 2.7.1.40; dG'0 4.7 +/- 1.1 kcal/mol (openTECR)
3. D-glyceraldehyde-3-phosphate aldose-ketose-isomerase (rxn00747): Glyceraldehyde3-phosphate <=> Glycerone-phosphate. EC 5.3.1.1; dG'0 -1.9 +/- 0.1 kcal/mol (openTECR)
4. ATP:glycerone phosphotransferase (rxn00744): ATP + Glycerone <=> ADP + H+ + Glycerone-phosphate. EC 2.7.1.29; dG'0 -3.1 +/- 1.5 kcal/mol (dGPredictor)
5. glycerol:NAD+ 2-oxidoreductase (rxn00762): NAD + Glycerol <=> NADH + H+ + Glycerone. EC 1.1.1.6; dG'0 4.1 +/- 2.3 kcal/mol (openTECR)
6. D-glyceraldehyde-3-phosphate:NAD+ oxidoreductase (phosphorylating) (rxn00781): NAD + Phosphate + Glyceraldehyde3-phosphate <=> NADH + H+ + 1,3-Bisphospho-D-glycerate. EC 1.2.1.12, 1.2.1.59; dG'0 0.5 +/- 0.6 kcal/mol (openTECR)
7. ATP:3-phospho-D-glycerate 1-phosphotransferase (rxn01100): ATP + 3-Phosphoglycerate <=> ADP + 1,3-Bisphospho-D-glycerate. EC 2.7.2.3; dG'0 4.9 +/- 0.3 kcal/mol (openTECR)
8. butanal:NAD+ oxidoreductase (CoA-acylating) (rxn00869): NAD + CoA + Butanal <=> NADH + H+ + Butyryl-CoA. EC 1.2.1.10, 1.2.1.57, 1.2.1.87; dG'0 0.0 +/- 0.8 kcal/mol (eQuilibrator)
9. short-chain acyl-coenzyme A dehydrogenase (rxn19247): Butyryl-CoA + ETF-Oxidized <=> Crotonyl-CoA + ETF-Reduced. EC 1.3.8.1
10. (S)-3-Hydroxybutanoyl-CoA hydro-lyase (rxn02167): (S)-3-Hydroxybutyryl-CoA <=> H2O + Crotonyl-CoA. EC 4.2.1.-, 4.2.1.17, 4.2.1.55; dG'0 0.8 +/- 0.3 kcal/mol (openTECR)
11. butanal:NADP+ oxidoreductase (CoA-acylating) (rxn00870): NADP + CoA + Butanal <=> NADPH + H+ + Butyryl-CoA. EC 1.2.1.57; dG'0 -0.0 +/- 0.8 kcal/mol (eQuilibrator)
12. 2-Phospho-D-glycerate 2,3-phosphomutase (rxn01106): 2-Phospho-D-glycerate <=> 3-Phosphoglycerate. EC 5.4.2.1, 5.4.2.11, 5.4.2.12; dG'0 -1.4 +/- 0.2 kcal/mol (openTECR)
13. (S)-3-Hydroxybutanoyl-CoA:NAD+ oxidoreductase (rxn01451): NAD + (S)-3-Hydroxybutyryl-CoA <=> NADH + H+ + Acetoacetyl-CoA. EC 1.1.1.211, 1.1.1.35; dG'0 2.1 +/- 1.7 kcal/mol (openTECR)
14. Acetyl-CoA:acetyl-CoA C-acetyltransferase (rxn00178): 2 Acetyl-CoA <=> CoA + Acetoacetyl-CoA. EC 2.3.1.9; dG'0 5.7 +/- 0.6 kcal/mol (openTECR)
15. R03544 (rxn02527): NADH + H+ + Butanal <=> NAD + n-Butanol. EC 1.1.1.-; dG'0 -3.7 +/- 0.0 kcal/mol (openTECR)
16. R03545 (rxn02528): NADPH + H+ + Butanal <=> NADP + n-Butanol. EC 1.1.1.-; dG'0 -6.8 +/- 0.6 kcal/mol (eQuilibrator)
17. butanal:NAD(P)+ oxidoreductase (CoA-acylating) (rxn19244): CoA + Butanal + NAD-P-OR-NOP <=> H+ + Butyryl-CoA + NADH-P-OR-NOP. EC 1.2.1.57
18. unnamed reaction (rxn43338): CoA => 2 Acetyl-CoA
19. unnamed reaction (rxn47178): ADP + H+ => ATP + Pyruvate. dG'0 -293.0 +/- 1.5 kcal/mol (dGPredictor)
20. pyruvate oxidoreductase (rxn20651): CoA + Pyruvate + Oxidized-ferredoxins <=> CO2 + Acetyl-CoA + H+ + Reduced-ferredoxins. EC 1.2.7.1
21. unnamed reaction (rxn45876): CoA + Pyruvate + 2 Oxidized-ferredoxins <=> CO2 + Acetyl-CoA + H+ + 2 Reduced-ferredoxins

Classes: Fermentation to Alcohols; ; Generation of Precursor Metabolite and Energy

Contains: glycerol degradation II; pyruvate fermentation to butanol I